Pathway figure: New Insights into Hippo/YAP Signaling in Fibrotic Diseases
Paper: New Insights into Hippo/YAP Signaling in Fibrotic Diseases. Masum M. Mia, et al. Cells. 2022 Jul;11(13):2065. PMC9265296, F2

Caption: Role of Hippo/YAP pathway in cardiac fibrosis and repair. Activation of YAP/TAZ in fibroblasts and macrophages plays a crucial role in driving cardiac fibrosis after MI or AngII-induced injury. Fibroblast-specific loss of Yap/Taz or loss of only Yap improves cardiac outcome and reduces fibrotic response in infarcted hearts post-injury. Genetic ablation of Yap/Taz in fibroblasts blocks the proliferation of fibroblasts and their differentiation into pathologic myofibroblasts and disrupts macrophage-mediated inflammatory signature. In contrast, fibroblast-specific inactivation of upstream Hippo kinases Lats1/2 aggravates fibrotic response post-MI. Like fibroblasts, conditional ablation of Yap/Taz in macrophages leads to impairment of macrophage-mediated inflammatory response and thereby reduces cardiac fibrosis, resulting in improved cardiac function and hypertrophy post-MI. Consistently, cardiomyocyte-specific inactivation of Hippo kinase Sav reduces cardiomyocyte apoptosis and cardiac fibrosis, which causes improved cardiac function post-MI. Likewise, cardiomyocyte-specific deletion of Rassf1A reduces TAC-induced cardiac hypertrophy and fibrosis with improved cardiac function. Epicardium-specific deficiency of Yap/Taz reduces the infiltration of T-regulatory cells (a subclass of adaptive immune cells) while increasing the recruitment of macrophages (a subclass of innate immune cells) in the myocardium, which promotes pericardial inflammation and ventricular fibrosis after MI-injury that subsequently leads to cardiomyopathy and death.
